PLXND1 (Homo sapiens): relations recorded in Comparative Toxicogenomics Database
Pathway Commons computed the links between genes from records about chemicals. Many just mean that two genes share a chemical or a treatment in the cited papers.

PLXND1 has its expression controlled by NOG [PMID 27188386]; TGFB1 [PMID 30165855].
PLXND1 has its state changed by AQP7 [PMID 11972053, 32406909]; AQP9 [PMID 11972053, 19341753, 32406909]; AS3MT [PMID 28537708, 32406909]; CTSL [PMID 23968587, 32406909]; CXCL8 [PMID 25435355, 28238931]; GSTO1 [PMID 16930657, 32406909]; HSPA1A [PMID 25435355, 31730894]; PNP [PMID 12928150, 19248796, 32406909]; SLCO1B1 [PMID 16479312, 32406909].
PLXND1 is affected by 17beta-estradiol [PMID 30165855]; 3-Nitrobenzanthrone [PMID 34036453]; 4,4'-sulfonyldiphenol [PMID 31601247]; Aflatoxin B2 alpha [PMID 30157460]; CGP 52608 [PMID 28238834]; DDD [PMID 28263720]; DDE [PMID 28263720]; DDT [PMID 28263720]; N(alpha)-methyl-L-tryptophan [PMID 31054353]; N-methyl-4-phenylpyridinium [PMID 24810058]; acrylamide [PMID 28959563, 32763439]; aflatoxin B1 [PMID 30157460]; aldrin [PMID 28263720]; all-trans-retinoic acid [PMID 23830798, 33167477]; arsenite(3-) [PMID 32406909]; benzo[a]pyrene [PMID 25435355, 27901495, 30157460]; benzo[e]pyrene [PMID 30157460]; bisphenol A [PMID 25047013, 25181051, 29097150, 30951980, 31601247]; caffeine [PMID 35688186]; carbamazepine [PMID 25979313]; cisplatin [PMID 27392435]; cobalt dichloride [PMID 19320972]; coumestrol [PMID 19167446]; dexamethasone [PMID 12782123, 25047013]; dicrotophos [PMID 28302478].
PLXND1 is affected by dieldrin [PMID 28263720]; dorsomorphin [PMID 27188386]; doxorubicin [PMID 29803840]; endrin [PMID 28263720]; hexachlorocyclohexane [PMID 28263720]; lead(0) [PMID 19921347]; methapyrilene [PMID 30157460]; perfluorohexanesulfonic acid [PMID 25812627]; perfluorononanoic acid [PMID 25812627]; perfluorooctane-1-sulfonic acid [PMID 25812627]; perfluorooctanoic acid [PMID 25812627, 26879310]; pinostrobin [PMID 37777166]; raloxifene hydrochloride [PMID 19429434]; simvastatin [PMID 28263720]; sodium arsenite [PMID 25879800, 34032870]; valproic acid [PMID 23179753, 24383497, 24935251, 25979313, 26272509, 27188386 and 2 more].
PLXND1 is in a complex with G3BP1; RORA.